Reaction: NADH (MNXM10) + H(+) (MNXM1) + furfural (MNXM54039) = furfuryl alcohol (MNXM54041) + NAD(+) (MNXM8)
Mass and charge balanced.

The same reaction in each source database:
- KEGG: Furfural + NADH + H+ <=> Furfuryl alcohol + NAD+
- MetaCyc: furfuryl alcohol + NAD+ <= furfural + NADH + H+
- ModelSEED: NAD + furfuryl alcohol = NADH + H+ + Furfural

Names: RXN-13099.c; alcohol dehydrogenase
EC numbers: 1.1.1; 1.1.1.-; 1.1.1.1 (alcohol dehydrogenase)
Source identifiers: KEGG R10217, MetaCyc RXN-13099, ModelSEED rxn23384
MetaNetX MNXR113578
